# ArsR regulon

Organism: Rhodococcus erythropolis PR4
Source: RegPrecise 3
Regulator type: Transcription factor
Regulation mode: repressor
Size: 11 genes in 2 operons
Method: comparative genomics reconstruction; positions are relative to the first gene's start codon

Regulated operons:
Operon arsR-arsB-arsC-trxB-arsC-pREL1_0163-arsD-arsA
  Site: TCAATATTGATGTATGTCGA at -28 (score 6.9)
  arsR (pREL1_0158): Arsenical resistance operon repressor, ArsR family
  arsB (pREL1_0159): Arsenate reductase (EC 1.20.4.1)
  arsC (pREL1_0160): Arsenate reductase (EC 1.20.4.1)
  trxB (pREL1_0161): Thioredoxin reductase (EC 1.8.1.9)
  arsC (pREL1_0162): Arsenate reductase (EC 1.20.4.1)
  pREL1_0163: Monooxygenase, putative
  arsD (pREL1_0164): Arsenical resistance operon trans-acting repressor arsD
  arsA (pREL1_0165): Arsenical pump-driving ATPase (EC 3.6.3.16)
Operon arsR-arsB-arsC
  Site: TCAATATCGAAGAATGTCGA at -13 (score 6.9)
  arsR (RER_35210): Arsenical resistance operon repressor, ArsR family
  arsB (RER_35200): Arsenate reductase (EC 1.20.4.1)
  arsC (RER_35190): Arsenate reductase (EC 1.20.4.1)

Biological process: Arsenic resistance
Effector: Arsenite; Arsenate
Regulator family: ArsR
Regulator locus tag: pREL1_0158, RER_35210
Regulog: ArsR - Nocardiaceae
